Foxo6 (MGI:MGI:2676586)
GO-CAM causal activity model. Organism: Mus musculus.

Other statements:
- Foxo6 (located in cytoplasm) [direct assay: PMID 12857750]
- Foxo6 (located in nucleus) [direct assay: PMID 12857750]